Thiamine diphosphate biosynthesis in Methanotorris igneus (strain DSM 5666 / JCM 11834 / Kol 5)

Class: Cofactor biosynthesis

Member: Thiamine thiazole synthase, gene thi4 (Metig_0735), UniProt F6BCS4, EC 2.4.2.59
  hydrogen sulfide + glycine + NAD(+) = ADP-5-ethyl-4-methylthiazole-2-carboxylate + nicotinamide + 3 H2O + H(+) [RHEA:55704] PMID:26919468
  Cofactors: Fe(2+)
  Evidence for the pathway: curator inference (PMID:26919468)
